Caption: AI-driven framework for targeting quorum sensing (QS) in periodontal biofilms. Schematic illustration of an integrated artificial intelligence (AI) and multi-omics approach for the identification and modulation of quorum-sensing pathways in periodontal disease. Multi-omics datasets and chemical structure libraries are analysed using AI/machine learning models to identify structural features and predict interactions between QS signalling molecules (e.g., AI-2, peptide-based signals) and their corresponding receptors. These predictions enable the rational design and virtual screening of candidate quorum-sensing inhibitors (QSIs), facilitating rapid identification of lead compounds with high specificity and efficacy. The impact of QS inhibition is then evaluated at the biofilm level, aiming to suppress pathogenic virulence while preserving beneficial commensal microorganisms and maintaining microbial homeostasis. This precision-based strategy provides insights into biofilm dynamics, supports drug discovery, and identifies optimal therapeutic targets for periodontal disease management. Created in BioRender. Babiker, R. (2026) https://BioRender.com/8jp2ial (accessed on 1 May 2026)
Paper: Quorum Sensing and Quorum Quenching in Periodontal Disease: Mechanisms and Therapeutic Potential. Nada Tawfig Hashim, et al. Curr Issues Mol Biol. 2026 Jun;48(6). PMC13297943, F8
Pathway figure: AI-driven framework for targeting quorum sensing (QS) in periodontal biofilms
